MNXR171851: reaction in the MetaNetX namespace

Reaction: S-adenosyl-L-homocysteine (MNXM1102167) + H(+) (MNXM1) + deoxyherqueinone (MNXM748142) = S-adenosyl-L-methionine (MNXM1363767) + (2'R)-atrovenetin (MNXM748140)
Mass and charge balanced.

The same reaction in each source database:
- Rhea 62664: (2'R)-atrovenetin + S-adenosyl-L-methionine = deoxyherqueinone + S-adenosyl-L-homocysteine + H(+)
